Reaction: N(delta)-Hydroxy-N(omega)-methyl-L-arginine + NADH + H+ + Oxygen <=> N(delta),N'(omega)-Dihydroxy-N(omega)-methyl-L-arginine + NAD+ + H2O
KEGG reaction R12923

## Equation
N(delta)-Hydroxy-N(omega)-methyl-L-arginine + NADH + H+ + Oxygen <=> N(delta),N'(omega)-Dihydroxy-N(omega)-methyl-L-arginine + NAD+ + H2O

## Compounds
  H2O (C00001, H2O)
  NAD+ (C00003, C21H28N7O14P2)
  NADH (C00004, C21H29N7O14P2)
  Oxygen (C00007, O2)
  H+ (C00080, H)
  N(delta)-Hydroxy-N(omega)-methyl-L-arginine (C22419)
  N(delta),N'(omega)-Dihydroxy-N(omega)-methyl-L-arginine (C22420)

## Enzymes
  nitrosourea synthase (EC 1.14.13.250)

## Comment
  the second step of three-step reaction (see R12921, R12922+R12923+R12924)

## Cross-references
  RHEA: 69063
